ClpXP complex

Organism: Homo sapiens

Subunits
Putative ATP-dependent Clp protease proteolytic subunit, mitochondrial (CLPP, UniProt Q16740), EC 3.4.21.92. Clp cleaves peptides in various proteins in a process that requires ATP hydrolysis. Clp may be responsible for a fairly general and central housekeeping function rather than for the degradation of specific substrates
ATP-dependent Clp protease ATP-binding subunit clpX-like, mitochondrial (CLPX, UniProt O76031). ATP-dependent specificity component of the Clp protease complex. Hydrolyzes ATP. Targets specific substrates for degradation by the Clp complex. Can perform chaperone functions in the absence of CLPP. Enhances the DNA-binding activity of TFAM and is required for maintaining a normal mitochondrial nucleoid structure.